Pathway: AMP biosynthesis via de novo pathway
Organism: Lactiplantibacillus plantarum (strain ATCC BAA-793 / NCIMB 8826 / WCFS1) (Lactobacillus plantarum)

Class: Purine metabolism

Sub-pathway: AMP from IMP
Step 1 of 2: Adenylosuccinate synthetase, gene purA (lp_3270), UniProt Q88SV6, EC 6.3.4.4
  IMP + L-aspartate + GTP = N(6)-(1,2-dicarboxyethyl)-AMP + GDP + phosphate + 2 H(+) [RHEA:15753]
  Cofactors: Mg(2+)
  Location: Cytoplasm
  Evidence for the pathway: by sequence model
